A mathematical model


Species
- Hypotaurine: symbol species_0; initial 0; CHEBI:57853
- SQR: symbol species_1; initial 0; UniProt Q9Y6N5 SQOR. AKA quinone oxidoreductase
- S-Adenosylmethionine: symbol species_2; initial 0; CHEBI:59789
- AAT: symbol species_3; initial 0; UniProt P17174 GOT1. AKA Aspartate aminotransferase
- Gly: symbol species_4; initial 0; CHEBI:57305. AKA glycine
- H2O: symbol species_5; initial 0; CHEBI:15377
- CSE: symbol species_6; initial 0; UniProt P32929 CTH. Cystathionine gamma-lyase
- B-Sulfinyl pyruvate: symbol species_7; initial 0; HMDB HMDB0002332
- KG: symbol species_8; initial 0; CHEBI:16810. aka a-ketoglutarate (a-KG)
- ST: symbol species_9; initial 0. AKA sulfur transferase
- MAT: symbol species_10; initial 0; UniProt Q00266 MAT1A. aka Methionine adenosyltransferase
- Glutathione: symbol species_11; initial 0; CHEBI:57925
- 3-Mercaptopyruvic acid: symbol species_12; initial 0; CHEBI:57678
- Homocysteine: symbol species_13; initial 0; CHEBI:58199
- CSE: symbol species_14; initial 0; UniProt P35520 CBS. aka Cystathionine beta-synthase
- MPST: symbol species_15; initial 0; UniProt P25325 MPST. AKA 3-mercaptopyruvate sulfurtransferase
- gamma-Glutamylcysteine: symbol species_16; initial 0; CHEBI:58173
- CSD: symbol species_17; initial 0; UniProt Q9Y600 CSAD. AKA Cysteine sulfinic acid decarboxylase
- Tetra-
hydrofolate: symbol species_18; initial 0; CHEBI:57453
- Sulfate: symbol species_19; initial 0; CHEBI:16189
- S-Adenosylhomocysteine: symbol species_20; initial 0; CHEBI:57856
- Dimethylglycine: symbol species_21; initial 0; CHEBI:58251
- GS: symbol species_22; initial 0; UniProt P48637 GSS. AKA Glutathione synthetase
- AAT: symbol species_23; initial 0; UniProt A0A140VK69. AKA Aspartate aminotransferase
- ATP: symbol species_24; initial 0; CHEBI:30616
- thiosulfate(2−): symbol species_25; initial 0; CHEBI:16094. AKA thiosulfate ion
- CO2: symbol species_26; initial 0; CHEBI:16526
- alpha-KB: symbol species_27; initial 0; CHEBI:16763
- Taurine: symbol species_28; initial 0; CHEBI:15891
- Cystine: symbol species_29; initial 0; CHEBI:17376
- Cystathionine: symbol species_30; initial 0; CHEBI:58161
- Pyr: symbol species_31; initial 0; CHEBI:15361. AKA Pyruvic acid
- NH4+: symbol species_32; initial 0; CHEBI:28938
- SO: symbol species_33; initial 0; UniProt P51687 SUOX. AKA Sulfite oxidase
- MT: symbol species_34; initial 0. AKA Methyltransferase
- Transsulfuration pathway: symbol species_35; initial 0
- Adenosine: symbol species_36; initial 0; CHEBI:16335
- Glu: symbol species_37; initial 0; CHEBI:29985. AKA glutamine
- Cysteine: symbol species_38; initial 0; CHEBI:35235
- SAAH: symbol species_39; initial 0; UniProt P23526 AHCY. AKA Adenosylhomocysteinase
- S-sulfocysteine: symbol species_40; initial 0; CHEBI:27891
- CDO: symbol species_41; initial 0; UniProt Q16878 CDO1. Cysteine dioxygenase type 1
- SO: symbol species_42; initial 0. AKA Sulfite oxidase
- a93d0: symbol species_43; initial 0
- BHMT: symbol species_44; initial 0; UniProt Q93088 BHMT. AKA Betaine--homocysteine S-methyltransferase 1
- Methionine: symbol species_45; initial 0; CHEBI:57844
- Glu: symbol species_46; initial 0; CHEBI:28300. AKA glutamine
- H2S: symbol species_47; initial 0; CHEBI:16136. aka Hydrogen sulfide
- 5-Methyl
tetrahydrofolate: symbol species_48; initial 0; CHEBI:18608
- Betaine: symbol species_49; initial 0; CHEBI:17750
- serine: symbol species_50; initial 0; CHEBI:33384
- -CH3: symbol species_51; initial 0; CHEBI:32875
- Sulfite: symbol species_52; initial 0; CHEBI:17359
- SO3 2-: symbol species_53; initial 0; CHEBI:17359. AKA sulfite ion.
- GCS: symbol species_54; initial 0; UniProt Q14TF0. AKA Glutamate-cysteine ligase
- Cysteine sulfinic acid
: symbol species_55; initial 0; CHEBI:61085
- MS: symbol species_56; initial 0; UniProt Q99707 MTR. AKA Methionine synthase
- H2S: symbol species_57; initial 0; CHEBI:29919. aka Hydrogen sulfide
- O2: symbol species_58; initial 0; CHEBI:15379
- RSSH: symbol species_59; initial 0; CHEBI:30605. AKA persulfurated thiol-containing compound (RSSH)
- SDO: symbol species_60; initial 0; UniProt O95571 ETHE1. AKA sulfur dioxygenase

Reactions
1. iddffe19cb (biochemical reaction): Homocysteine + 5-Methyl
tetrahydrofolate => Methionine + Tetra-
hydrofolate
   catalyst: MS
   rhea 11173, PMID 11731805, PMID 11076529
2. id833a53f7 (biochemical reaction): Sulfite + H2O => Sulfate
   catalyst: SO (species_33)
   rhea 24601
3. id6b72db68 (biochemical reaction): Homocysteine + Betaine => Methionine + Dimethylglycine
   catalyst: BHMT
   rhea 22337, PMID 15122900
4. id33c8cffd (biochemical reaction): Cysteine => H2S (species_57)
   catalyst: CSE (species_14)
5. ide5eeb47d (biochemical reaction): Cysteine => H2S (species_47)
   catalyst: CSE (species_6)
   rhea 20916
6. id11372f44 (biochemical reaction): S-Adenosylhomocysteine => Homocysteine + Adenosine
   catalyst: SAAH
   rhea 21709
7. id38ed059b (biochemical reaction): SO3 2- + H2O => Sulfate
   catalyst: SO (species_42)
   rhea 24601
8. id68d81ffd (biochemical reaction): Cysteine + KG => 3-Mercaptopyruvic acid + Glu (species_37)
   catalyst: AAT (species_3)
   rhea 17442, PMID 24611772
9. e94fb (biochemical reaction): H2S (species_57) => RSSH
   catalyst: SQR
10. id82f4f73b (biochemical reaction): Homocysteine + serine => Cystathionine
   catalyst: CSE (species_14)
   rhea 10113
11. idd6a38395 (biochemical reaction): Methionine + ATP => S-Adenosylmethionine
   catalyst: MAT
   rhea 21081
12. idbd58a1d5 (biochemical reaction): RSSH => thiosulfate(2−) + SO3 2-
   catalyst: ST
13. id6b30082d (biochemical reaction): Hypotaurine => Taurine
14. id9ebb678a (biochemical reaction): Cysteine + O2 => Cysteine sulfinic acid

   catalyst: CDO
   rhea 20442
15. id2da564ec (biochemical reaction): B-Sulfinyl pyruvate => Sulfite
16. id7e5ac5d6 (biochemical reaction): S-Adenosylmethionine => S-Adenosylhomocysteine + -CH3
   catalyst: MT
17. ide0558e37 (biochemical reaction): Cystine => Cysteine
   rhea 20599
18. eb248 (biochemical reaction): RSSH => SO3 2-
   catalyst: SDO
19. id25999dcb (biochemical reaction): Cystine + SO3 2- => S-sulfocysteine
20. idefbdd4a1 (biochemical reaction): Cysteine + Glu (species_37) => gamma-Glutamylcysteine
   catalyst: GCS
   rhea 13286
21. id5825645e (biochemical reaction): gamma-Glutamylcysteine + Gly => Glutathione
   catalyst: GS
   rhea 13558
22. id83bd5bc4 (biochemical reaction): Cysteine sulfinic acid
 + KG => B-Sulfinyl pyruvate + Glu (species_46)
   catalyst: AAT (species_23)
23. id400a3164 (biochemical reaction): Cysteine sulfinic acid
 => Hypotaurine + CO2
   catalyst: CSD
   rhea 16878
24. idf3095b4a (biochemical reaction): Cysteine => Cystine
   rhea 20598
25. idfb4f0d5e (biochemical reaction): H2S (species_47) => RSSH
   catalyst: SQR
26. id6ec3136d (biochemical reaction): Cystathionine => Cysteine + a93d0
   catalyst: CSE (species_6)
   rhea 14006
27. idb802378f (biochemical reaction): 3-Mercaptopyruvic acid => H2S (species_57) + Pyr
   catalyst: MPST
   rhea 21741

This is WP4504 (SBML model, repository BiGCAT-UM/imd-pathway-curation).



This pathway visualises the conversion of methionine to cysteine, after which it is further metabolised in either an oxidative or non-oxidative manner. Several of these metabolites are altered in people suffering from MoCD and SO; changes in metabolite concentrations (comparing MoCD cases to controls) are highlighted in blue (see [https://www.wikipathways.org/index.php/Pathway:WP4507] for the pathway on MoCD). This pathway was inspired by Chapter 12 of the book of Blau (ISBN 3642403360 (978-3642403361)).
[CONVERSION:id6b72db68] Curved connections are not supported. [CONVERSION:iddffe19cb] Curved connections are not supported. [-:-] Miriam data (PUBMED: 15122900) for id6b72db68 already exists. Ignoring... [BiopaxReference:bef] Publication type is not supported.